Organism: Rhodopirellula baltica (strain DSM 10527 / NCIMB 13988 / SH1)

Member: 7-cyano-7-deazaguanine synthase, gene queC (RB8329), UniProt Q7UFU6, EC 6.3.4.20
  7-carboxy-7-carbaguanine + NH4(+) + 2 ATP => 7-cyano-7-carbaguanine + 2 AMP + 2 diphosphate + 2 H(+) [RHEA:27982]
  7-carboxy-7-carbaguanine + ATP + H(+) => 7-carboxyadenylyl-7-carbaguanine + diphosphate [RHEA:85175]
  7-carboxyadenylyl-7-carbaguanine + NH4(+) => 7-amido-7-carbaguanine + AMP + 2 H(+) [RHEA:85179]
  7-amido-7-carbaguanine + ATP => 7-iminomethyladenylyl-7-carbaguanine + diphosphate [RHEA:85183]
  7-iminomethyladenylyl-7-carbaguanine => 7-cyano-7-carbaguanine + AMP + H(+) [RHEA:85187]
  Cofactors: Zn(2+)
  Evidence for the pathway: by sequence model
Member: 7-carboxy-7-deazaguanine synthase, gene queE (RB2645), UniProt Q7UVG8, EC 4.3.99.3
  6-carboxy-5,6,7,8-tetrahydropterin + H(+) = 7-carboxy-7-carbaguanine + NH4(+) [RHEA:27974]
  Cofactors: [4Fe-4S] cluster, S-adenosyl-L-methionine, Mg(2+)
  Function: Catalyzes the complex heterocyclic radical-mediated conversion of 6-carboxy-5,6,7,8-tetrahydropterin (CPH4) to 7-carboxy-7-deazaguanine (CDG), a step common to the biosynthetic pathways of all 7-deazapurine-containing compounds.
  Evidence for the pathway: by sequence model

Pathway: 7-cyano-7-deazaguanine biosynthesis (purine metabolism) in Rhodopirellula baltica (strain DSM 10527 / NCIMB 13988 / SH1).
